Curated chemical-gene interactions, Comparative Toxicogenomics Database
Organism: Homo sapiens

The compound results in decreased activity of protein:
- SULT1A1, SULT1A3, SULT1B1, SULT1E1 (PMID 39855580)
- CAT (PMID 11023648)

The compound results in increased activity of protein:
- CASP3 (PMID 19766705)

Interactions in context:
- the compound binds to and affects the activity of AR protein (PMID 33049310)
- the compound binds to and results in increased activity of ESR1 protein (PMID 33049310)
- the compound binds to and results in increased activity of ESR2 protein (PMID 33049310)
- FLG gene mutant form affects the susceptibility to the compound (PMID 30245359)
- [FLG gene mutant form affects the susceptibility to the compound] which results in decreased secretion of FSHB protein (PMID 30245359)
- the compound inhibits the reaction [IYD protein results in increased metabolism of Monoiodotyrosine] (PMID 33352258)
- the compound binds to and results in increased activity of NR1I2 protein (PMID 33049310)
- the compound binds to and results in increased activity of PPARG protein (PMID 33049310)
- the compound binds to and results in increased activity of THRA protein (PMID 33049310)

Effects on cell and tissue processes:
- [FLG gene mutant form affects the susceptibility to the compound] which results in decreased follicle-stimulating hormone secretion, in Serum (PMID 30245359)

Compound: 2,4,5-trichlorophenol (MeSH C009534)
